Thermodynamics of the reactions of homoisocitrate dehydrogenase (EC 1.1.1.87), NIST TECRDB

(1R,2S)-1-hydroxybutane-1,2,4-tricarboxylate(aq) + NAD(ox) = 2-oxoadipate(aq) + carbon dioxide(aq) + NAD(red)
  07LIN/ALG Method: spectrophotometry.
  - K' 0.45, T 298.15 K, pH 7.5, rating A